Regulon: HexR regulon
Organism: Burkholderia glumae BGR1
Source: RegPrecise 3
Regulator type: Transcription factor
Regulation mode: repressor (activator)
Size: 6 genes in 3 operons
Method: comparative genomics reconstruction; positions are relative to the first gene's start codon
Biological process: Central carbohydrate metabolism
Effector: 2-keto-3-deoxy-6-phosphogluconate
Regulator family: RpiR
Regulator locus tag: bglu_1g05510
Regulog: HexR - Burkholderia

Regulated operons:
Operon hexR
  Sites: TAGTAGAAAAACTACAT at -205 (score 5.5); CTGTAGTTTTTCTACAA at -63 (score 5.3)
  hexR (bglu_1g05510): Central carbohydrate metabolism transcription regulator HexR, RpiR family
Operon zwf-pgl-glk
  Site: TTGTAGTTAAACTACAA at -132 (score 5.7)
  zwf (bglu_1g08060): Glucose-6-phosphate 1-dehydrogenase (EC 1.1.1.49)
  pgl (bglu_1g08050): 6-phosphogluconolactonase (EC 3.1.1.31), eukaryotic type
  glk (bglu_1g08040): Glucokinase (EC 2.7.1.2) / HTH-type transcriptional regulator HexR
Operon edd-eda
  Sites: TTGTAGAAAAACTACAG at -243 (score 5.3); ATGTAGTTTTTCTACTA at -101 (score 5.5)
  edd (bglu_1g05520): Phosphogluconate dehydratase (EC 4.2.1.12)
  eda (bglu_1g05530): 2-dehydro-3-deoxyphosphogluconate aldolase (EC 4.1.2.14)
